E2F5-RBL2-TFDP1 complex
Homo sapiens, CORUM

Synonyms: E2F5-DP1-P130 complex
Functions: DNA binding; DNA-binding transcription factor activity; cell cycle; transcription factor binding; Rb-E2F complex
Cell line: U2-OS cell line
Purification: two hybrid; coimmunoprecipitation; electrophoretic mobility supershift assay; imaging technique
Reference: PMID 7760804

Subunits (3):
- TFDP1 (transcription factor Dp-1): Transcription factor Dp-1
- RBL2 (RB transcriptional corepressor like 2): Retinoblastoma-like protein 2
- E2F5 (E2F transcription factor 5): Transcription factor E2F5
